Nfkbiz mouse PMID:31622280
Organism: Mus musculus
Type: Gene Ontology causal activity model
Gene products: Nfkbiz

Activities:
1. activity of Nfkbiz [PMID 31622280]
   occurs in: keratinocyte [PMID 31622280]
   part of: cellular response to cytokine stimulus [PMID 31622280]

2. activity of Nfkbiz [PMID 31622280]
   occurs in: keratinocyte [PMID 31622280]
   part of: skin development [PMID 31622280]

3. activity of Nfkbiz [PMID 31622280]
   occurs in: keratinocyte [PMID 31622280]
   part of: inflammatory response [PMID 31622280]

4. activity of Nfkbiz [PMID 31622280]
   occurs in: keratinocyte [PMID 31622280]
   part of: response to xenobiotic stimulus [PMID 31622280]

5. activity of Nfkbiz [PMID 31622280]
   occurs in: keratinocyte [PMID 31622280]
   part of: cytokine-mediated signaling pathway [PMID 31622280]

6. activity of Nfkbiz [PMID 31622280]
   occurs in: keratinocyte [PMID 31622280]
   part of: gene expression [PMID 31622280]

7. activity of Nfkbiz [PMID 31622280]
   occurs in: keratinocyte [PMID 31622280]
   part of: cellular response to interleukin-17 [PMID 31622280]